Bbs1 (MGI:MGI:1277215)
GO-CAM causal activity model. Organism: Mus musculus.

Annotated activities:
- Bbs1 has RNA polymerase II-specific DNA-binding transcription factor binding [sequence orthology: GO_REF:0000008]
- Bbs1 acts causally upstream of or within hormone metabolic process [mutant phenotype: PMID 18032602]
- Bbs1 acts causally upstream of or within protein localization to cilium [sequence orthology: PMID 22922713]
- Bbs1 acts causally upstream of or within neuron migration (occurs in brain) [mutant phenotype: PMID 21471969]
- Bbs1 acts causally upstream of or within adult behavior [mutant phenotype: PMID 18032602]
- Bbs1 acts causally upstream of or within cartilage development (results in development of tibia) [mutant phenotype: PMID 19195025]
- Bbs1 acts causally upstream of or within cerebral cortex development [mutant phenotype: PMID 18032602]
- Bbs1 acts causally upstream of or within ventricular system development (occurs in brain) [mutant phenotype: PMID 23160237]
- Bbs1 acts causally upstream of or within intraciliary retrograde transport [sequence orthology: PMID 22922713]
- Bbs1 acts causally upstream of or within non-motile cilium assembly (occurs in organ of Corti; occurs in cochlear outer hair cell) [mutant phenotype: PMID 16170314]
- Bbs1 acts causally upstream of or within brain morphogenesis [mutant phenotype: PMID 18032602]
- Bbs1 acts causally upstream of or within fertilization [mutant phenotype: PMID 18032602]
- Bbs1 acts causally upstream of or within photoreceptor cell morphogenesis [mutant phenotype: PMID 18032602]
- Bbs1 acts causally upstream of or within intracellular protein localization [mutant phenotype: PMID 22228099]
- Bbs1 acts causally upstream of or within sensory perception of smell [mutant phenotype: PMID 15322545]
- Bbs1 acts causally upstream of or within non-motile cilium assembly (occurs in olfactory epithelium) [mutant phenotype: PMID 15322545]
- Bbs1 acts causally upstream of or within non-motile cilium assembly (occurs in chondrocyte) [mutant phenotype: PMID 19195025]
- Bbs1 acts causally upstream of or within cartilage development (results in development of articular cartilage) [mutant phenotype: PMID 19195025]
- Bbs1 acts causally upstream of or within lipid metabolic process [mutant phenotype: PMID 18032602]
- Bbs1 acts causally upstream of or within cilium assembly [mutant phenotype: PMID 18032602]
- Bbs1 acts causally upstream of or within neural precursor cell proliferation [mutant phenotype: PMID 23160237]
- Bbs1 acts causally upstream of or within striatum development [mutant phenotype: PMID 18032602]
- Bbs1 acts causally upstream of or within olfactory behavior [mutant phenotype: PMID 18032602]
- Bbs1 acts causally upstream of or within hippocampus development [mutant phenotype: PMID 18032602]
- Bbs1 acts causally upstream of or within retina homeostasis [mutant phenotype: PMID 15322545]
- Bbs1 acts causally upstream of or within microtubule cytoskeleton organization (occurs in olfactory epithelium) [mutant phenotype: PMID 15322545]
- Bbs1 acts causally upstream of or within dendrite development (occurs in olfactory epithelium) [mutant phenotype: PMID 15322545]
- Bbs1 acts causally upstream of or within Golgi to plasma membrane protein transport [sequence orthology: PMID 19150989]
- Bbs1 has patched binding [sequence orthology: GO_REF:0000008]
- Bbs1 has phosphoprotein binding; input Disc1 [physical interaction: PMID 21471969]
- Bbs1 has protein binding; input Pcm1 [physical interaction: PMID 27979967]
- Bbs1 has protein binding; input Bbs4 [physical interaction: PMID 27979967]
- Bbs1 has protein binding; input Dzip1 [physical interaction: PMID 27979967]
- Bbs1 has signaling receptor binding; input Lepr [physical interaction: PMID 19150989]
- Bbs1 has smoothened binding [sequence orthology: GO_REF:0000008]
Other statements:
- Bbs1 (located in centriolar satellite) [direct assay: PMID 27979967]
- Bbs1 (located in centrosome (part of primary neuron (sensu Teleostei))) [direct assay: PMID 21471969]
- Bbs1 (located in ciliary basal body) [sequence orthology: PMID 22922713]
- Bbs1 (located in cilium) [direct assay: PMID 27979967]
- Bbs1 (part of BBSome (part of eye)) [direct assay: PMID 20080638]
- Bbs1 (part of BBSome (part of testis)) [direct assay: PMID 20080638]
- Bbs1 (part of BBSome (part of testis)) [direct assay: PMID 22072986]
- Bbs1 (part of BBSome) [sequence orthology: GO_REF:0000008]
- non-motile cilium assembly (occurs in organ of Corti) [genetic interaction: PMID 16170314]